Caption: Diagrammatic representation of DEGs involved in “Biotic stress” category as visualized by MapMan. (A) [P+T vs. P]: plant treated with Trichoderma compared to Control plants (water); (B) [P+T+R vs. P+R]: infected plants treated with Trichoderma compared to infected plants (R. solani); (C) [P+HA+R vs. P+R]: infected plants treated with HA compared to infected plants (R. solani). Each gene is symbolized by a box, the gene expression level is color-encoded (red = up-, blue = down-regulation). Genes with experimental indication of involvement in the biotic stress are grouped in the main central panel (colored in dark gray), while genes and pathways that are putatively involved in biotic stress pathway are shown on the left and right sides (colored in light gray).
Paper: Modulation of Tomato Response to Rhizoctonia solani by Trichoderma harzianum and Its Secondary Metabolite Harzianic Acid. Gelsomina Manganiello, et al. Front Microbiol. 2018;9:1966. PMC6127634, F2
Pathway figure: Diagrammatic representation of DEGs involved in “Biotic stress” category as visualized by MapMan
